Pathway: lipoprotein biosynthesis (signal peptide cleavage)
Organism: Citrobacter koseri (strain ATCC BAA-895 / CDC 4225-83 / SGSC4696)

Class: Protein modification

Member: Lipoprotein signal peptidase, gene lspA (CKO_03365), UniProt A8ALT5, EC 3.4.23.36
  Release of signal peptides from bacterial membrane prolipoproteins. Hydrolyzes -Xaa-Yaa-Zaa-|-(S,diacylglyceryl)Cys-, in which Xaa is hydrophobic (preferably Leu), and Yaa (Ala or Ser) and Zaa (Gly or Ala) have small, neutral side chains.
  Location: Cell inner membrane; Multi-pass membrane protein
  Function: This protein specifically catalyzes the removal of signal peptides from prolipoproteins.
  Evidence for the pathway: by sequence model
